Proposed model for the postulated functions of STAT1 in HR-DLBCL-NOS
Novel drug targets for personalized precision medicine in relapsed/refractory diffuse large B-cell lymphoma: a comprehensive review. Rosalba Camicia, et al. Mol Cancer. 2015;14:207. PMC4676894, F5

Proposed model for the postulated functions of STAT1 in HR-DLBCL-NOS. Chronic exposure to IFNs and chemotherapeutic agents such as alkylating agents, topoisomerase inhibitors, HDAC inhibitors, or proteasome inhibitors, can lead to constitutive oncogenic upregulation of STAT1 and interferon signaling genes (ISGs) during tumor development [–, , –] and select tumor clones resistant to a cytotoxic microenvironment and concurrently to genotoxic therapy []. The overall population of tumor cells is sensitive to cytotoxic factors of microenvironment and committed to death because of the secretion of cytotoxic ligands by host cells (T lymphocytes, B lymphocytes, tumor-associated macrophages, dendritic cells etc.) []. The majority of tumor cells are relatively sensitive to radio- and/or chemotherapy. However, a small fraction of tumor cells (HR-DLBCL cells) constitutively express STAT1/ISGs and are resistant to the cytotoxic microenvironment and genotoxic therapy. Oncogenic constitutive expression of STAT1 can activate the prosurvival secretome, including the interleukines IL6 and IL10 [, , ] and in turn, can enhance selective advantages of surrounding tumor cells []. Moreover, STAT1 pathway can be also activated in the context of IL6 and IL10 [, ], thereby generating auto-stimulatory feedback loops (IL6-IL16R-STAT1 and IL10-IL10R-STAT1). Thus, IFN/JAK pathway and chemotherapeutic agents may act in concert with other HR-DLBCL specific intrinsic signaling pathways such as IL10/IL10R-JAK1-TYK2 and or IL6/IL6R-gp130-JAK1/2-TYK2 to induce chemotherapy resistance. In addition, oncogenic JAK/STAT1α-autocrine signaling in HR-DLBCL causes enhanced expression of STAT1α dependent proto-oncogenes (i.e., DTX3L ARTD9, IRF2, MCL1, BCL2, BCL6), thereby stimulating proliferation and survival pathways []. In addition, oncogenic STAT1α signaling helps the tumors to escape the attack by the immune system (immunoediting) [, , ]. Conversely, STAT1β repress the transcriptional activation of anti-proliferative and pro-apoptotic genes (including tumor the suppressors IRF1 and TP53) [, ] as well as genes involved in immune surveillance [, , ]. Adapted from REF: [, , ]. Abbreviations: HR-DLBCL host response DLBCL, ARTD ADP-ribosyltransferase Diphteria toxin-like, STAT signal transducer and activator of transcription, ISG interferon stimulated gene, IL interleukin, JAK Janus kinase, TYK2 tyrosine kinase 2, IRF interferon response factor, BCL6 B cell lymphoma protein 6, BCL2 B cell lymphoma protein 2

Candidate Homo sapiens genes, from OCR of the figure and alias matching: IFNG, IL6, IL10, JAK1, JAK2, STAT1
